MNXR182809: TrnRxn_cpd30676

Reaction: sodium arsenate (MNXM161104) [side 1] = sodium arsenate (MNXM161104) [side 2]
Mass and charge balanced. Transport between compartments.
Compounds:
- sodium arsenate (MNXM161104; chebi:84070), AsNa3O4, charge 0, SMILES O=[As]([O-])([O-])[O-].[Na+].[Na+].[Na+]

The same reaction in each source database:
- ModelSEED rxn39206 (TrnRxn_cpd30676): sodium arsenate [inside] = sodium arsenate [outside]
